Arnold2011_Schultz2003_RuBisCO-CalvinCycle (BioModels BIOMD0000000385)

Organism: Viridiplantae
Publication: PMID 22001849
Annotated as: GO:0019253

This model is from the article:
A quantitative comparison of Calvin–Benson cycle models
Anne Arnold, Zoran Nikoloski Trends in Plant Science 2011 Oct 14. 22001849 ,
Abstract:
The Calvin-Benson cycle (CBC) provides the precursors for biomass synthesis necessary for plant growth. The dynamic behavior and yield of the CBC depend on the environmental conditions and regulation of the cellular state. Accurate quantitative models hold the promise of identifying the key determinants of the tightly regulated CBC function and their effects on the responses in future climates. We provide an integrative analysis of the largest compendium of existing models for photosynthetic processes. Based on the proposed ranking, our framework facilitates the discovery of best-performing models with regard to metabolomics data and of candidates for metabolic engineering.
Note: Model of the Calvin cycle with focus on the RuBisCO reaction by Schultz (2003, DOI:10.1071/FP02146 ).
The parameter values are partly taken from Farquhar et al. (1980, DOI:10.1007/BF00386231 ) and Medlyn et al. (2002, DOI:10.1046/j.1365-3040.2002.00891.x ). The initial metabolite values are chosen from the data set of Zhu et al. (2007, DOI:10.1104/pp.107.103713 ). A detailed description of all modifications is given in the model described by Arnold and Nikoloski (2011, PMID:22001849 .

Compartments: chloroplast (size 1)

Species
- RuBP: initial 2; fixed; CHEBI:16710
- PGA: initial 2.4; CHEBI:17050
- NADPH: initial 0.21; CHEBI:16474
- CO2: initial 35; fixed; CHEBI:16526. [Pa]
- O2: initial 21; fixed; CHEBI:15379. [kPa]
- NADP: initial 0.29; fixed; CHEBI:25523

Reactions
1. PGA production - v_c: RuBP + CO2 + 2 NADPH => 2 PGA
   modifier: O2
   rate = chloroplast * carboxylation(Vc, Vj, Vp)
2. PGA production - v_o: RuBP + O2 + 2 NADPH => 1.5 PGA
   modifier: CO2
   rate = chloroplast * oxygenation(phi, Vc, Vj, Vp)
3. PGA consumption: PGA => RuBP
   modifier: NADPH (raises the rate)
   rate = chloroplast * PGA_consumption(PGA, Rp, NADPH, Nt, Vcmax)
4. NADPH production: NADP => NADPH
   rate = chloroplast * NADPH_production(J, NADP, Nt)

Rules and equations
- J = alpha * PPFD / sqrt(1 + (alpha * PPFD / Jmax)^2) / (65 * 0.5)
- NADP = Nt - NADPH
- Vj = J / 4 * (CO2 - 1.6 * 1 / 2 * ((1.6 * (J / 4 - Rd) + (k * h / CO2 * Rd + g0) * (CO2 + 2 * Gamma) + k * h / CO2 * J / 4 * (Gamma - CO2)) / (1.6 - k * h / CO2 * (CO2 + 2 * Gamma)) + sqrt(((1.6 * (J / 4 - Rd) + (k * h / CO2 * Rd + g0) * (CO2 + 2 * Gamma) + k * h / CO2 * J / 4 * (Gamma - CO2)) / (1.6 - k * h / CO2 * (CO2 + 2 * Gamma)))^2 + 4 * g0 * (Rd * (CO2 + 2 * Gamma) + J / 4 * (Gamma - CO2)) / (1.6 - k * h / CO2 * (CO2 + 2 * Gamma)))) / (g0 + k * h / CO2 * 1 / 2 * ((1.6 * (J / 4 - Rd) + (k * h / CO2 * Rd + g0) * (CO2 + 2 * Gamma) + k * h / CO2 * J / 4 * (Gamma - CO2)) / (1.6 - k * h / CO2 * (CO2 + 2 * Gamma)) + sqrt(((1.6 * (J / 4 - Rd) + (k * h / CO2 * Rd + g0) * (CO2 + 2 * Gamma) + k * h / CO2 * J / 4 * (Gamma - CO2)) / (1.6 - k * h / CO2 * (CO2 + 2 * Gamma)))^2 + 4 * g0 * (Rd * (CO2 + 2 * Gamma) + J / 4 * (Gamma - CO2)) / (1.6 - k * h / CO2 * (CO2 + 2 * Gamma)))))) / (CO2 - 1.6 * 1 / 2 * ((1.6 * (J / 4 - Rd) + (k * h / CO2 * Rd + g0) * (CO2 + 2 * Gamma) + k * h / CO2 * J / 4 * (Gamma - CO2)) / (1.6 - k * h / CO2 * (CO2 + 2 * Gamma)) + sqrt(((1.6 * (J / 4 - Rd) + (k * h / CO2 * Rd + g0) * (CO2 + 2 * Gamma) + k * h / CO2 * J / 4 * (Gamma - CO2)) / (1.6 - k * h / CO2 * (CO2 + 2 * Gamma)))^2 + 4 * g0 * (Rd * (CO2 + 2 * Gamma) + J / 4 * (Gamma - CO2)) / (1.6 - k * h / CO2 * (CO2 + 2 * Gamma)))) / (g0 + k * h / CO2 * 1 / 2 * ((1.6 * (J / 4 - Rd) + (k * h / CO2 * Rd + g0) * (CO2 + 2 * Gamma) + k * h / CO2 * J / 4 * (Gamma - CO2)) / (1.6 - k * h / CO2 * (CO2 + 2 * Gamma)) + sqrt(((1.6 * (J / 4 - Rd) + (k * h / CO2 * Rd + g0) * (CO2 + 2 * Gamma) + k * h / CO2 * J / 4 * (Gamma - CO2)) / (1.6 - k * h / CO2 * (CO2 + 2 * Gamma)))^2 + 4 * g0 * (Rd * (CO2 + 2 * Gamma) + J / 4 * (Gamma - CO2)) / (1.6 - k * h / CO2 * (CO2 + 2 * Gamma))))) + 2 * Gamma)
- Vc = Vcmax * (CO2 - 1.6 * 1 / 2 * ((1.6 * (Vcmax - Rd) + (k * h / CO2 * Rd + g0) * (CO2 + Kc * (1 + O2 / Ko)) + k * h / CO2 * Vcmax * (Gamma - CO2)) / (1.6 - k * h / CO2 * (CO2 + Kc * (1 + O2 / Ko))) + sqrt(((1.6 * (Vcmax - Rd) + (k * h / CO2 * Rd + g0) * (CO2 + Kc * (1 + O2 / Ko)) + k * h / CO2 * Vcmax * (Gamma - CO2)) / (1.6 - k * h / CO2 * (CO2 + Kc * (1 + O2 / Ko))))^2 + 4 * g0 * (Rd * (CO2 + Kc * (1 + O2 / Ko)) + Vcmax * (Gamma - CO2)) / (1.6 - k * h / CO2 * (CO2 + Kc * (1 + O2 / Ko))))) / (g0 + k * h / CO2 * 1 / 2 * ((1.6 * (Vcmax - Rd) + (k * h / CO2 * Rd + g0) * (CO2 + Kc * (1 + O2 / Ko)) + k * h / CO2 * Vcmax * (Gamma - CO2)) / (1.6 - k * h / CO2 * (CO2 + Kc * (1 + O2 / Ko))) + sqrt(((1.6 * (Vcmax - Rd) + (k * h / CO2 * Rd + g0) * (CO2 + Kc * (1 + O2 / Ko)) + k * h / CO2 * Vcmax * (Gamma - CO2)) / (1.6 - k * h / CO2 * (CO2 + Kc * (1 + O2 / Ko))))^2 + 4 * g0 * (Rd * (CO2 + Kc * (1 + O2 / Ko)) + Vcmax * (Gamma - CO2)) / (1.6 - k * h / CO2 * (CO2 + Kc * (1 + O2 / Ko))))))) / (CO2 - 1.6 * 1 / 2 * ((1.6 * (Vcmax - Rd) + (k * h / CO2 * Rd + g0) * (CO2 + Kc * (1 + O2 / Ko)) + k * h / CO2 * Vcmax * (Gamma - CO2)) / (1.6 - k * h / CO2 * (CO2 + Kc * (1 + O2 / Ko))) + sqrt(((1.6 * (Vcmax - Rd) + (k * h / CO2 * Rd + g0) * (CO2 + Kc * (1 + O2 / Ko)) + k * h / CO2 * Vcmax * (Gamma - CO2)) / (1.6 - k * h / CO2 * (CO2 + Kc * (1 + O2 / Ko))))^2 + 4 * g0 * (Rd * (CO2 + Kc * (1 + O2 / Ko)) + Vcmax * (Gamma - CO2)) / (1.6 - k * h / CO2 * (CO2 + Kc * (1 + O2 / Ko))))) / (g0 + k * h / CO2 * 1 / 2 * ((1.6 * (Vcmax - Rd) + (k * h / CO2 * Rd + g0) * (CO2 + Kc * (1 + O2 / Ko)) + k * h / CO2 * Vcmax * (Gamma - CO2)) / (1.6 - k * h / CO2 * (CO2 + Kc * (1 + O2 / Ko))) + sqrt(((1.6 * (Vcmax - Rd) + (k * h / CO2 * Rd + g0) * (CO2 + Kc * (1 + O2 / Ko)) + k * h / CO2 * Vcmax * (Gamma - CO2)) / (1.6 - k * h / CO2 * (CO2 + Kc * (1 + O2 / Ko))))^2 + 4 * g0 * (Rd * (CO2 + Kc * (1 + O2 / Ko)) + Vcmax * (Gamma - CO2)) / (1.6 - k * h / CO2 * (CO2 + Kc * (1 + O2 / Ko)))))) + Kc * (1 + O2 / Ko))
- Vp = 3 * TPU * (CO2 - 1.6 * 1 / 2 * ((1.6 * (3 * TPU - Rd) + (k * h / CO2 * Rd + g0) * (CO2 - Gamma) - k * h * 3 * TPU) / (1.6 - k * h / CO2 * (CO2 - Gamma)) + sqrt(((1.6 * (3 * TPU - Rd) + (k * h / CO2 * Rd + g0) * (CO2 - Gamma) - k * h * 3 * TPU) / (1.6 - k * h / CO2 * (CO2 - Gamma)))^2 + 4 * g0 * (Rd * (CO2 - Gamma) - 3 * TPU * CO2) / (1.6 - k * h / CO2 * (CO2 - Gamma)))) / (g0 + k * h / CO2 * 1 / 2 * ((1.6 * (3 * TPU - Rd) + (k * h / CO2 * Rd + g0) * (CO2 - Gamma) - k * h * 3 * TPU) / (1.6 - k * h / CO2 * (CO2 - Gamma)) + sqrt(((1.6 * (3 * TPU - Rd) + (k * h / CO2 * Rd + g0) * (CO2 - Gamma) - k * h * 3 * TPU) / (1.6 - k * h / CO2 * (CO2 - Gamma)))^2 + 4 * g0 * (Rd * (CO2 - Gamma) - 3 * TPU * CO2) / (1.6 - k * h / CO2 * (CO2 - Gamma)))))) / (CO2 - 1.6 * 1 / 2 * ((1.6 * (3 * TPU - Rd) + (k * h / CO2 * Rd + g0) * (CO2 - Gamma) - k * h * 3 * TPU) / (1.6 - k * h / CO2 * (CO2 - Gamma)) + sqrt(((1.6 * (3 * TPU - Rd) + (k * h / CO2 * Rd + g0) * (CO2 - Gamma) - k * h * 3 * TPU) / (1.6 - k * h / CO2 * (CO2 - Gamma)))^2 + 4 * g0 * (Rd * (CO2 - Gamma) - 3 * TPU * CO2) / (1.6 - k * h / CO2 * (CO2 - Gamma)))) / (g0 + k * h / CO2 * 1 / 2 * ((1.6 * (3 * TPU - Rd) + (k * h / CO2 * Rd + g0) * (CO2 - Gamma) - k * h * 3 * TPU) / (1.6 - k * h / CO2 * (CO2 - Gamma)) + sqrt(((1.6 * (3 * TPU - Rd) + (k * h / CO2 * Rd + g0) * (CO2 - Gamma) - k * h * 3 * TPU) / (1.6 - k * h / CO2 * (CO2 - Gamma)))^2 + 4 * g0 * (Rd * (CO2 - Gamma) - 3 * TPU * CO2) / (1.6 - k * h / CO2 * (CO2 - Gamma))))) - Gamma)
- v_c = (abs((abs(Vc + Vj) - abs(Vc - Vj)) / 2 + Vp) - abs((abs(Vc + Vj) - abs(Vc - Vj)) / 2 - Vp)) / 2
- phi = 0.21 * (g0 + h * k / CO2 * (v_c - Rd)) * O2 / Ko / ((g0 + (h * k - 1.6) * (v_c - Rd)) / Kc)

Functions
- NADPH_production(j, S1, Nt) = j / 2 * S1 / Nt
- carboxylation(Vc, Vj, Vp) = ((Vc + Vj - abs(Vc - Vj)) / 2 + Vp - abs((Vc + Vj - abs(Vc - Vj)) / 2 - Vp)) / 2
- PGA_consumption(S1, Rp, R, Nt, Vc) = S1 / Rp * R / Nt * Vc
- oxygenation(phi, Vc, Vj, Vp) = phi * ((Vc + Vj - abs(Vc - Vj)) / 2 + Vp - abs((Vc + Vj - abs(Vc - Vj)) / 2 - Vp)) / 2

Parameters
Rp = 3.2; Nt = 0.5; alpha = 0.19; Jmax = 112.99; Gamma = 3.81695; PPFD = 1000; Vcmax = 1.47495; Kc = 27.8536; Ko = 41.947; TPU = 0.227713; g0 = 0.468615; h = 0.6
k = 118.69; Rd = 0.00624227